EC 4.2.2.12: xanthan lyase (BRENDA)
Reaction: Eliminative cleavage of the terminal beta-D-mannosyl-(1->4)-beta-D-glucuronosyl linkage of the side-chain of the polysaccharide xanthan, leaving a 4-deoxy-alpha-L-threo-hex-4-enuronosyl group at the terminus of the side-chain
Class: Lyases > Carbon-oxygen lyases > Acting on polysaccharides
Synonyms: lyase, xanthan, xanthan lyase

Protein in Bacillus sp. (in: Bacteria): studied in [Sutherland 1987, Maruyama 2005]; enzyme is induced by xanthan [Hashimoto 1998, Hashimoto 2003]
Reaction and mechanism in Bacillus sp. (in: Bacteria): [Xanthan]n = [4-deoxy-alpha-L-threo-hex-4-enuronosyl-1,2-beta-D-ManOAc-1,3-[beta-D-Glc-1,4-]beta-D-Glc]n + n beta-D-Man-4,6-pyruvate (mechanism) [Hashimoto 2003]
Natural substrates and products in Bacillus sp. (in: Bacteria): xanthan -> oligosaccharide [Sutherland 1987]
Substrates and products in Bacillus sp. (in: Bacteria): xanthan -> oligosaccharides (enzyme is active on polysaccharides with and without acetate and pyruvate, the optimal size of the substrate appears to be in the range of degree of polymerization (DP) 25-35, i.e. 5-7 repeat units of the polysaccharide, no activity against xanthan modified by reduction of the carbonyl groups or by addition of amine or hydroxylethyl groups; product: the combined action of lyase and endoglucanase yields a series of oligosaccharides, each with a side-chain terminating in an unsaturated uronic acid and containing the molar ratio of D-glucose to D-mannose 2:1) [Sutherland 1987]; pyruvylated xanthan -> pyruvylate mannose + oligosaccharides (best substrate) [Hashimoto 1998]; xanthan -> oligosaccharides [Hashimoto 1998]; xanthan -> pyruvylate mannose + oligosaccharide [Maruyama 2005]
Metals and ions in Bacillus sp. (in: Bacteria): Co2+ (1 mM, slight stimulation) [Hashimoto 1998]
Activators (+) in Bacillus sp. (in: Bacteria): 2-mercaptoethanol (1 mM, slight stimulation) [Hashimoto 1998]
Inhibitors (-) in Bacillus sp. (in: Bacteria): EDTA (1 mM, 30% loss of activity) [Hashimoto 1998]; HgCl2 (1 mM, 95% loss of activity) [Hashimoto 1998]; iodoacetamide (1 mM, 70% loss of activity) [Hashimoto 1998]; NaCl (150 mM, 70% loss of activity) [Hashimoto 1998]
KM in Bacillus sp. (in: Bacteria): for Xanthan (0.25 mg/ml, wild-type) [Maruyama 2005]
kcat in Bacillus sp. (in: Bacteria): 2170 s-1 for Xanthan (wild-type) [Maruyama 2005]
Specific activity in Bacillus sp. (in: Bacteria): 6.28 µmol/min/mg (pH 7.0) [Hashimoto 1998]
Localisation in Bacillus sp. (in: Bacteria): soluble (excreted to medium) [Hashimoto 1998]
Variants in Bacillus sp. (in: Bacteria): H246A (mutant with 2fold decreased Km for xanthan, 500fold decreased turnover number) [Maruyama 2005]; N194A (mutant with 2fold decreased Km for xanthan, 570fold decreased turnover number) [Maruyama 2005]; Y255F (mutant with 2fold decreased Km for xanthan, 360fold decreased turnover number) [Maruyama 2005]
Subunits in Bacillus sp. (in: Bacteria): monomer (1 * 75000, SDS-PAGE) [Hashimoto 1998]
Molecular weight in Bacillus sp. (in: Bacteria): 75000 Da (gel filtration) [Hashimoto 1998]
pH optimum in Bacillus sp. (in: Bacteria): 5.5 [Hashimoto 1998]
pH range in Bacillus sp. (in: Bacteria): 6.5-9 (at 4°C) [Hashimoto 1998]
Temperature optimum in Bacillus sp. (in: Bacteria): 50 °C [Hashimoto 1998]
Thermal stability in Bacillus sp. (in: Bacteria): 45 °C (pH 7.0, 10 min, loss of 60% of activity) [Hashimoto 1998]
Crystal structure in Bacillus sp. (in: Bacteria): hanging-drop vapour-diffusion, resolution of N194A/PyrMan, N194/pentasacharide and ligand-free form are 1.8, 2.1 and 2.3 respectively [Maruyama 2005]
Cloning in Bacillus sp. (in: Bacteria): expression in Escherichia coli [Maruyama 2005]
Purification in Bacillus sp. (in: Bacteria): partial [Sutherland 1987]
Names used in Bacillus sp. (in: Bacteria): xanthan lyase [Maruyama 2005]

Protein in Microbacterium sp.: studied in [Yang 2014]
Substrates and products in Microbacterium sp.: pyruvylated xanthan -> pyruvylate mannose + xanthan oligosaccharides (enzyme is specific on the pyruvated mannosyl residue in the intact xanthan molecule, but about 50% lyase activity remains when xanthan is partially depyruvated) [Yang 2014]
Metals and ions in Microbacterium sp.: Ca2+ (10 mM, 194% of initial activity) [Yang 2014]; K+ (10 mM, 196% of initial activity) [Yang 2014]; Li+ (10 mM, 192% of initial activity) [Yang 2014]; Mg2+ (10 mM, 187% of initial activity) [Yang 2014]; Mn2+ (10 mM, 152% of initial activity) [Yang 2014]; Na+ (10 mM, 192% of initial activity) [Yang 2014]
Inhibitors (-) in Microbacterium sp.: Cu2+ (10 mM, 19% residual activity) [Yang 2014]; Zn2+ (10 mM, 53% residual activity) [Yang 2014]
Specific activity in Microbacterium sp.: 28.2 µmol/min/mg (pH 6.0, 40°C) [Yang 2014]
Expression in Microbacterium sp.: down-regulated (expression is inhibited by glucose) [Yang 2014]; up-regulated (expression is induced by xanthan) [Yang 2014]
Source tissue in Microbacterium sp.: culture fluid [Yang 2014]
Subunits in Microbacterium sp.: monomer (1 * 110000, SDS-PAGE) [Yang 2014]
Molecular weight in Microbacterium sp.: 110000 Da (gel filtration) [Yang 2014]
pH optimum in Microbacterium sp.: 6-6.5 [Yang 2014]
Temperature optimum in Microbacterium sp.: 40 °C [Yang 2014]
Purification in Microbacterium sp.: purification from culture liquid [Yang 2014]

Protein in Paenibacillus alginolyticus: enzyme is induced by xanthan [Ruijssenaars 1999, Ruijssenaars 2000]
Substrates and products in Paenibacillus alginolyticus: xanthan -> oligosaccharides [Ruijssenaars 1999]
Inhibitors (-) in Paenibacillus alginolyticus: CuCl2 (0.1 mM, 70% loss of activity) [Ruijssenaars 1999]; EDTA (10 mM, not) [Ruijssenaars 1999]; HgCl2 (0.1 mM, complete inhibition) [Ruijssenaars 1999]; not inhibitory: CoCl2, MgCl2, CaCl2 at 1 mM [Ruijssenaars 1999]; NaCl (below 10 mM, not, at 85 mM, 60% loss of activity) [Ruijssenaars 1999]
Specific activity in Paenibacillus alginolyticus: 2.62 µmol/min/mg (30°C, pH 6.9) [Ruijssenaars 1999]
Localisation in Paenibacillus alginolyticus: soluble (excreted to medium) [Ruijssenaars 1999]
Subunits in Paenibacillus alginolyticus: x * 85000, SDS-PAGE [Ruijssenaars 1999]; x * 100000, SDS-PAGE, deduced from gene sequence: enzyme has a 36 amino acid signal sequence, mature enzyme has 97000 Da [Ruijssenaars 2000]
Molecular weight in Paenibacillus alginolyticus: 85000 Da (x * 85000, SDS-PAGE) [Ruijssenaars 1999]; 100000 Da (x * 100000, SDS-PAGE, deduced from gene sequence: enzyme has a 36 amino acid signal sequence, mature enzyme has 97000 Da) [Ruijssenaars 2000]
pH optimum in Paenibacillus alginolyticus: 6 [Ruijssenaars 1999]; 7 [Ruijssenaars 2000]
Temperature optimum in Paenibacillus alginolyticus: 55 °C [Ruijssenaars 1999]
pI in Paenibacillus alginolyticus: 7.9 (isoelectric focusing) [Ruijssenaars 1999]
Thermal stability in Paenibacillus alginolyticus: 45 °C (not stable above) [Ruijssenaars 1999]

Protein in Bacillus sp. GL1: studied in [Maruyama 2007]
Substrates and products in Bacillus sp. GL1: xanthan -> D-xylooligosaccharides [Maruyama 2007]
Inhibitors (-) in Bacillus sp. GL1: 4,6-O-[(1S)-1-carboxyethylidene]-beta-D-mannopyranose [Maruyama 2007]; D-mannose [Maruyama 2007]
Ki in Bacillus sp. GL1: 2.21 mM for 4,6-O-[(1S)-1-carboxyethylidene]-beta-D-mannopyranose (30°C, pH 5.5, wild type enzyme) [Maruyama 2007]; 4-10 mM for D-mannose (30°C, pH 5.5,mutant enzyme R612A) [Maruyama 2007]; 19.2 mM for 4,6-O-[(1S)-1-carboxyethylidene]-beta-D-mannopyranose (30°C, pH 5.5,mutant enzyme R612A) [Maruyama 2007]; 837 mM for D-mannose (30°C, pH 5.5, wild type enzyme) [Maruyama 2007]
kcat in Bacillus sp. GL1: 9.92 s-1 for Xanthan (30°C, pH 5.5, mutant enzyme R313A) [Maruyama 2007]; 1730 s-1 for Xanthan (30°C, pH 5.5, Y315F) [Maruyama 2007]; 2170 s-1 for Xanthan (30°C, pH 5.5, wild-type enzyme) [Maruyama 2007]; 6120 s-1 for Xanthan (30°C, pH 5.5, R612A) [Maruyama 2007]
Variants in Bacillus sp. GL1: R313A (KM-value for xanthan is 1.5fold higher than wild type value. kcat for xanthan is 219fold lower than wild-type value) [Maruyama 2007]; R612A (KM-value for xanthan is 11.6fold higher than wild type value. kcat for xanthan is 2.8fold higher than wild-type value) [Maruyama 2007]; Y315F (KM-value for xanthan is 1.8fold higher than wild type value. kcat for xanthan is 1.3fold lower than wild-type value) [Maruyama 2007]
Crystal structure in Bacillus sp. GL1: structure of wild-type enzyme, wild type enzyme in complex with ryruvated D-mannose and mutant enzyme R612A, hanging-drop vapor diffusion [Maruyama 2007]
Purification in Bacillus sp. GL1: expression of wild-type and mutant enzymes in Escherichia coli [Maruyama 2007]

Protein in uncultured bacterium: heat-stable, salt-tolerant mixed culture NRRL B-14401 [Ahlgren 1991]
Substrates and products in uncultured bacterium: no substrate: p-nitrophenyl-beta-D-mannose, unsubstituted terminal beta-D-mannose residues of xanthan [Ahlgren 1991]
Localisation in uncultured bacterium: soluble (excreted to medium) [Ahlgren 1991]
Subunits in uncultured bacterium: monomer (1 * 33000, SDS-PAGE) [Ahlgren 1991]
Molecular weight in uncultured bacterium: 33000 Da (gel filtration) [Ahlgren 1991]
pH optimum in uncultured bacterium: 5 (plus 0.05 M NaCl) [Ahlgren 1991]
pI in uncultured bacterium: 3.7 (isoelectric focusing) [Ahlgren 1991]
Thermal stability in uncultured bacterium: 55 °C (20 mM sodium phosphate, pH 5.0, 0.25 M NaCl, stable for 6h) [Ahlgren 1991]

Protein in Bacillus sp. (in: Bacteria) GL1: enzyme is induced by xanthan [Hashimoto 1998, Hashimoto 2003]; studied in [Maruyama 2005]
Substrates and products in Bacillus sp. (in: Bacteria) GL1: pyruvylated xanthan -> pyruvylate mannose + oligosaccharides (best substrate) [Hashimoto 1998]; xanthan -> oligosaccharides [Hashimoto 1998]; xanthan -> pyruvylate mannose + oligosaccharide [Maruyama 2005]

Protein in Corynebacterium sp.: studied in [Sutherland 1987]
Natural substrates and products in Corynebacterium sp.: xanthan -> oligosaccharide [Sutherland 1987]
Substrates and products in Corynebacterium sp.: xanthan -> oligosaccharides (enzyme is active on polysaccharides with and without acetate and pyruvate, the optimal size of the substrate appears to be in the range of degree of polymerization (DP) 25-35, i.e. 5-7 repeat units of the polysaccharide, no activity against xanthan modified by reduction of the carbonyl groups or by addition of amine or hydroxylethyl groups; product: the combined action of lyase and endoglucanase yields a series of oligosaccharides, each with a side-chain terminating in an unsaturated uronic acid and containing the molar ratio of D-glucose to D-mannose 2:1) [Sutherland 1987]

Protein in Paenibacillus alginolyticus XL-1: enzyme is induced by xanthan [Ruijssenaars 1999, Ruijssenaars 2000]
Substrates and products in Paenibacillus alginolyticus XL-1: xanthan -> oligosaccharides [Ruijssenaars 1999]

Protein in Microbacterium sp. XT11: studied in [Yang 2014]
Substrates and products in Microbacterium sp. XT11: pyruvylated xanthan -> pyruvylate mannose + xanthan oligosaccharides (enzyme is specific on the pyruvated mannosyl residue in the intact xanthan molecule, but about 50% lyase activity remains when xanthan is partially depyruvated) [Yang 2014]

References:
[Sutherland 1987] Sutherland, I.W. Xanthan lyases - novel enzymes found in various bacterial species (1987), J. Gen. Microbiol., 133, 3129-3134.
[Hashimoto 1998] Hashimoto, W.; Miki, H.; Tsuchiya, N.; Nankai, H.; Murata, K. Xanthan lyase of Bacillus sp. strain GL1 liberates pyruvylated mannose from xanthan side chains (1998), Appl. Environ. Microbiol., 64, 3765-3768.
[Ruijssenaars 1999] Ruijssenaars, H.J.; de Bont, J.A.; Hartmans, S. A pyruvated mannose-specific xanthan lyase involved in xanthan degradation by Paenibacillus alginolyticus XL-1 (1999), Appl. Environ. Microbiol., 65, 2446-2452.
[Ruijssenaars 2000] Ruijssenaars, H.J.; Hartmans, S.; Verdoes, J.C. A novel gene encoding xanthan lyase of Paenibacillus alginolyticus strain XL-1 (2000), Appl. Environ. Microbiol., 66, 3945-3950.
[Hashimoto 2003] Hashimoto, W.; Nankai, H.; Mikami, B.; Murata, K. Crystal structure of Bacillus sp. GL1 xanthan lyase, which acts on the side chains of xanthan (2003), J. Biol. Chem., 278, 7663-7673.
[Ahlgren 1991] Ahlgren, J.A. Purification and characterization of a pyruvated-mannose-specific xanthan lyase from heat-stable, salt-tolerant bacteria (1991), Appl. Environ. Microbiol., 57, 2523-2528.
[Maruyama 2005] Maruyama, Y.; Hashimoto, W.; Mikami, B.; Murata, K. Crystal structure of Bacillus sp. GL1 xanthan lyase complexed with a substrate: insights into the enzyme reaction mechanism (2005), J. Mol. Biol., 350, 974-986.
[Maruyama 2007] Maruyama, Y.; Mikami, B.; Hashimoto, W.; Murata, K. A structural factor responsible for substrate recognition by Bacillus sp. GL1 xanthan lyase that acts specifically on pyruvated side chains of xanthan (2007), Biochemistry, 46, 781-791.
[Yang 2014] Yang, F.; Yang, L.; Guo, X.; Wang, X.; Li, L.; Liu, Z.; Wang, W.; Li, X. Production and purification of a novel xanthan lyase from a xanthan-degrading Microbacterium sp. strain XT11 (2014), ScientificWorldJournal, 2014, 368434.